# nucleolar MIF4G domain-containing protein 1
KEGG ortholog K17583
Symbol: NOM1

Functional classification
- KEGG Orthology (KO) > Brite Hierarchies > Protein families: metabolism > Protein phosphatases and associated proteins
- Protein phosphatases and associated proteins > Protein serine/threonine phosphatases > Phosphoprotein phosphatases (PPPs) > Protein phosphatase-1 > PP1-interacting proteins (PIPs)

Genes in model organisms
- Homo sapiens (human): NOM1
- Mus musculus (house mouse): Nom1
- Drosophila melanogaster (fruit fly): CG9004
- Caenorhabditis elegans (nematode): Y52B11A.10
- Saccharomyces cerevisiae (budding yeast): SGD1
- Arabidopsis thaliana (thale cress): AT5G17930
- Rattus norvegicus (rat): Nom1
- Danio rerio (zebrafish): nom1
- Schizosaccharomyces pombe (fission yeast): sgd1
- Oryza sativa japonica (Japanese rice): 4337800

References
- Simmons HM et al. Identification of NOM1, a nucleolar, eIF4A binding protein encoded within the chromosome 7q36 breakpoint region targeted in cases of pediatric acute myeloid leukemia. Gene 347:137-45 (2005) doi:10.1016/j.gene.2004.12.027
- Lin H et al. Phospholipase C interacts with Sgd1p and is required for expression of GPD1 and osmoresistance in Saccharomyces cerevisiae. Mol Genet Genomics 267:313-20 (2002) doi:10.1007/s00438-002-0647-8
